Kinetic measurements of one enzymatic reaction
Arabidopsis thaliana: With NADH or NADPH as one donor, and incorporation of one atom of oxygen (EC 1.14.13), CYP735A1 (Q9FF18). Source: Arabidopsis CYP735A1 and CYP735A2 encode cytokinin hydroxylases that catalyze the biosynthesis of trans-Zeatin (PMID 15280363).
  - forward direction; recombinant; pH 7.5, 20 °C; concentration(NADPH) 0.003 M, concentration(Isopentenyladenine riboside monophosphate) 5e-08 to 1e-05 M, kcat/Km(Isopentenyladenine riboside monophosphate) 2.3e+05 M^-1 s^-1, kcat 0.58 ± 0.02333 s^-1, Km(Isopentenyladenine riboside monophosphate) 1.76e-06 ± 2.5e-07 M, Vmax 3.6e-08 ± 1.5e-09 mol s^-1 g^-1
Arabidopsis thaliana: With NADH or NADPH as one donor, and incorporation of one atom of oxygen (EC 1.14.13), CYP735A2 (Q9ZW95). Source: Arabidopsis CYP735A1 and CYP735A2 encode cytokinin hydroxylases that catalyze the biosynthesis of trans-Zeatin (PMID 15280363).
  - forward direction; recombinant; pH 7.5, 20 °C; concentration(Isopentenyladenine riboside monophosphate) 5e-08 to 1e-05 M, Vmax 1.45e-09 ± 1.167e-10 mol s^-1 g^-1, concentration(NADPH) 0.003 M, Km(Isopentenyladenine riboside monophosphate) 3.9e-07 ± 3e-08 M

Reaction: H+ + NADPH + O2 + Isopentenyladenine riboside monophosphate <-> H2O + NADP+ + 9-Ribosyl-trans-zeatin 5'-monophosphate (SABIO-RK)